Mstn (MGI:MGI:95691)
GO-CAM causal activity model. Organism: Mus musculus.

Annotated activities:
- Mstn acts causally upstream of or within transforming growth factor beta receptor signaling pathway [PMID 12595574]
- Mstn acts causally upstream of or within cellular response to dexamethasone stimulus [PMID 23752591]
- Mstn acts causally upstream of or within negative regulation of skeletal muscle tissue growth [PMID 18286185]
- Mstn has protein binding [PMID 18596030]
- Mstn has protein binding; input Wfikkn2 [PMID 12595574]
- Mstn has signaling receptor binding; input Acvr2a [PMID 11459935]
- Mstn has signaling receptor binding; input Acvr2b [PMID 11459935]